# ATP-dependent Clp protease ATP-binding subunit ClpA
KEGG ortholog K03694
Symbol: clpA

Functional classification
  KEGG Orthology (KO) > Brite Hierarchies > Protein families: genetic information processing > Chaperones and folding catalysts
  Chaperones and folding catalysts > Heat shock proteins > HSP100

Genes in model organisms
  Escherichia coli K-12 MG1655: clpA
  Pseudomonas aeruginosa PAO1: clpA

Cross-references
  COG: COG0542

References
  Gottesman S et al. The ATP-dependent Clp protease of Escherichia coli. Sequence of clpA and identification of a Clp-specific substrate. J Biol Chem 265:7886-93 (1990) PMID:2186030
  Guo F et al. Crystal structure of ClpA, an Hsp100 chaperone and regulator of ClpAP protease. J Biol Chem 277:46743-52 (2002) PMID:12205096
